Taffi2014 - Extension of metabolic reconstruction of Pseudomonas putida KT2440 with aerobic pathway of PCBs degradation (BioModels MODEL1407250000): Reactions with no subsystem
Organism: Pseudomonas putida
13 reactions and 17 genes.

- 2-Oxoglutarate + CoA + NAD+ → CO2 + NADH + Succinyl-CoA in the cytoplasm. 2-Oxoglutarate dehydrogenase (EC 1.2.1.52, 1.2.4.2, 1.8.1.4), encoded by (PP_4189) and (PP_4188) and (PP_4187).
- 0.05 5-Methyltetrahydrofolate + 5e-05 Acetyl-CoA + 0.488 L-Alanine + 0.001 AMP + 0.281 L-Arginine + 0.229 L-Asparagine + 0.229 L-Aspartate + 45.7318 ATP + 6e-06 CoA + 0.0005 cyclopropane phosphatidylethanolamine (dihexadec-9,10-cyclo-anoyl, n-C16:0 cyclo) + 0.0005 cyclopropane phosphatidylethanolamine (dioctadec-11,12-cyclo-anoyl, n-C18:0 cyclo) + 0.0005 cyclopropane phosphatidylglycerol (dihexadec-9,10-cyclo-anoyl, n-C16:0 cyclo) + 0.0005 cyclopropane phosphatidylglycerol (dioctadec-11,12-cyclo-anoyl, n-C18:0 cyclo) + 0.126 CTP + 0.087 L-Cysteine + 0.0247 dATP + 0.0254 dCTP + 0.0254 dGTP + 0.0247 dTTP + 1e-05 FAD + 0.25 L-Glutamine + 0.25 L-Glutamate + 0.582 Glycine + 0.203 GTP + 45.5608 H2O + 0.0005 Heme O + 0.09 L-Histidine + 0.276 L-Isoleucine + 0.428 L-Leucine + 0.326 L-Lysine + 0.146 L-Methionine + 0.00215 NAD+ + 5e-05 NADH + 0.00013 NADP+ + 0.0004 NADPH + 0.0005 phosphatidylethanolamine (didodecanoyl, n-C12:0) + 0.0005 phosphatidylethanolamine (dihexadecanoyl, n-C16:0) + 0.0005 phosphatidylethanolamine (dihexadec-9enoyl, n-C16:1) + 0.0005 phosphatidylethanolamine (dioctadecanoyl, n-C18:0) + 0.0005 phosphatidylethanolamine (dioctadec-11-enoyl, n-C18:1) + 0.0005 Phosphatidylglycerol (didodecanoyl, n-C12:0) + 0.0005 Phosphatidylglycerol (dihexadecanoyl, n-C16:0) + 0.0005 Phosphatidylglycerol (dioctadecanoyl, n-C18:0) + 0.176 L-Phenylalanine + 0.21 L-Proline + 0.035 Putrescine + 0.205 L-Serine + 0.0005 Siroheme + 3e-06 Succinyl-CoA + 0.241 L-Threonine + 0.054 L-Tryptophan + 0.131 L-Tyrosine + 0.003 UDPglucose + 0.136 UTP + 0.402 L-Valine → 45.5608 ADP + 45.5603 H+ + 45.5628 Phosphate + 0.7302 Diphosphate in the cytoplasm. BiomassKT TEMP (based on Ecoli, arbitrary values for lipids and heme), no gene assigned.
- L-Carnitine [extracellular] ⇌ L-Carnitine [periplasm]. L-carnitine transport via diffusion (extracellular to periplasm), no gene assigned.
- CO2 + H2O ⇌ H+ + Bicarbonate in the cytoplasm. HCO3 equilibration reaction (EC 4.2.1.1), no gene assigned.
- H+ + Bicarbonate ⇌ carbonic acid in the cytoplasm. carboxylic acid dissociation, no gene assigned.
- 5,6-Dimethylbenzimidazole + Nicotinate D-ribonucleotide → N1-(5-Phospho-alpha-D-ribosyl)-5,6-dimethylbenzimidazole + H+ + Nicotinate in the cytoplasm. Nicotinate-nucleotide dimethylbenzimidazole phosphoribosyltransferase (EC 2.4.2.21), encoded by PP_1679. PMID 12534463.
- 4-Amino-2-methyl-5-phosphomethylpyrimidine + ATP → 2-Methyl-4-amino-5-hydroxymethylpyrimidine diphosphate + ADP in the cytoplasm. phosphomethylpyrimidine kinase (EC 2.7.4.7), encoded by PP_4782. PMID 12534463.
- FAD + Succinate ⇌ FADH2 + Fumarate in the cytoplasm. succinate dehydrogenase (EC 1.3.99.1), encoded by PP_4191 and PP_4190 and PP_4192 and PP_4193.
- Ubiquinone-8 + Succinate → Fumarate + Ubiquinol-8 in the cytoplasm. succinate dehydrogenase (irreversible) (EC 1.3.99.1), encoded by PP_4191 and PP_4190 and PP_4192 and PP_4193.
- Acetaldehyde + H+ + NADH → Ethanol + NAD+ in the cytoplasm. alcohol dehydrogenase, reverse rxn (acetaldehyde -> ethanol) (EC 1.1.1.1), encoded by PP_3839.
- Ethanol + Pyrroloquinoline-quinone → Acetaldehyde + Reduced pyrroloquinoline-quinone in the cytoplasm. alcohol dehydrogenase, forward rxn (ethanol -> acetaldehyde) (EC 1.1.1.1), encoded by PP_2674.
- Acetaldehyde + H2O + NAD+ → Acetate + 2 H+ + NADH in the cytoplasm. aldehyde dehydrogenase (acetaldehyde, NAD) (EC 1.2.1.3), encoded by (PP_5258) or (PP_0545) or (PP_2680) or (PP_3463) or (PP_2589) or (PP_2694).
- Acetaldehyde + H2O + NAD+ ⇌ Acetate + 2 H+ + NADH in the cytoplasm. aldehyde dehydrogenase (acetaldehyde, NAD) (EC 1.2.1.3), encoded by PP_0545.